Organism: Synechococcus sp. WH 8102
Source: RegPrecise 3
Regulator type: RNA regulatory element
Size: 7 genes in 1 operons
Method: comparative genomics reconstruction; positions are relative to the first gene's start codon

Regulated operons:
- speB-hypA-hypB-uctB-uctP-uctA-SYNW1418. Element: GCGGAGAAACCTAGG... at -33 (score 82.9). Genes: speB (SYNW1412): Agmatine ureohydrolase (EC 3.5.3.11); hypA (SYNW1413): [NiFe] hydrogenase nickel incorporation protein HypA; hypB (SYNW1414): [NiFe] hydrogenase nickel incorporation-associated protein HypB; uctB (SYNW1415): Urea carboxylase-related ABC transporter, periplasmic substrate-binding protein; uctP (SYNW1416): Urea carboxylase-related ABC transporter, permease protein; uctA (SYNW1417): Urea carboxylase-related ABC transporter, ATPase protein; SYNW1418: Putative Rieske [2Fe-2S] family protein.

Regulon: ykkC-yxkD regulon
Biological process: Multidrug resistance
Regulator family: RF00442
Regulog: ykkC-yxkD - Cyanobacteria
